Organism: Homo sapiens
Source: miRTarBase
Content: experimentally tested microRNA to target interactions; genes are those of the organism named

Repressed targets with strong evidence (7):
- ATF3 (activating transcription factor 3): Immunoblot, Luciferase reporter assay, qRT-PCR; PMID 26418018
- BCL9 (BCL9 transcription coactivator): Immunoblot, Luciferase reporter assay, qRT-PCR; PMID 22024689
- CCNE1 (cyclin E1): Luciferase reporter assay, qRT-PCR, Western blot; PMID 25732226
- SNAI1 (snail family transcriptional repressor 1): Luciferase reporter assay, qRT-PCR, Western blot; PMID 28127848
- TOP2A (DNA topoisomerase II alpha): Luciferase reporter assay, Western blotting, qRT-PCR, Immunohistochemistry (IHC) (site CCUCUGAGUCUGAAUCUCCCAA); PMID 37818158
- TRADD (TNFRSF1A associated via death domain): Luciferase reporter assay, qRT-PCR, Western blot; PMID 25732226
- TRIP13 (thyroid hormone receptor interactor 13): Luciferase reporter assay, Western blotting, qRT-PCR, Immunoprecipitaion (IP), Immunohistochemistry (IHC) (site UGCCCCACACAGCCGUCUCCCAG); PMID 37627217

Weak evidence from CLASH, PMID 23622248 (18):
- AP3S1 (adaptor related protein complex 3 subunit sigma 1)
- CHMP4C (charged multivesicular body protein 4C)
- CPSF7 (cleavage and polyadenylation specific factor 7)
- FDPS (farnesyl diphosphate synthase)
- HUWE1 (HECT, UBA and WWE domain containing E3 ubiquitin protein ligase 1)
- LONP2 (lon peptidase 2, peroxisomal)
- MARCKSL1 (MARCKS like 1)
- NONO (non-POU domain containing octamer binding)
- PDAP1 (PDGFA associated protein 1)
- PITPNB (phosphatidylinositol transfer protein beta)
- RAC3 (Rac family small GTPase 3)
- RACK1 (receptor for activated C kinase 1)
- SEC63 (SEC63 protein translocation regulator)
- SLC7A2 (solute carrier family 7 member 2)
- SMU1 (SMU1 DNA replication regulator and spliceosomal factor)
- TIMP3 (TIMP metallopeptidase inhibitor 3)
- TMX3 (thioredoxin related transmembrane protein 3)
- VAC14 (VAC14 component of PIKFYVE complex)

Weak evidence from HITS-CLIP, PMID 19536157 (6):
- PGPEP1 (pyroglutamyl-peptidase I)
- AJAP1 (adherens junctions associated protein 1)
- DPYSL5 (dihydropyrimidinase like 5)
- RBM48 (RNA binding motif protein 48)
- TBC1D10B (TBC1 domain family member 10B)
- ATF7IP (activating transcription factor 7 interacting protein)

Weak evidence from HITS-CLIP, PMID 21572407 (1):
SDK2

Weak evidence from HITS-CLIP, PMID 22927820 (2):
SNX27 ZNF674

Weak evidence from HITS-CLIP, PMID 23313552 (81):
ADIPOQ, AGTRAP, AGXT2, ANKRD40, ARL10, ASXL2, ATP6AP1, ATXN3, C11orf58, C3, CACNG8, CAMLG, CDH7, CEP104, CLCC1, COX18, COX6A1, COX6A1P2, DHDDS, DHODH, DTD2, EVI5, FBXO45, FNDC3B, FOLR1,
FUT2, FYTTD1, GARIN1A, GOLGA3, GP5, GPBP1, GPR137C, INMT, KIAA1328, LLGL1, MANSC1, MED16, MICOS10, MIER3, MRNIP, MSL2, MYADM, NCMAP, NDUFS5, NUDT7, PIGR, PJVK, PLLP, PNMA2, PURB,
QPCTL, RAB4A, RETREG2, SCNM1, SFT2D2, SGSM2, SIT1, SLC1A5, SLC60A1, SNRPD3, SOD2, STK38, SYTL3, TACO1, TES, TFDP2, TMEM120B, TNFRSF13C, TTC21B, UGGT1, USP9Y, WARS1, YME1L1, ZMYM1, ZNF17,
ZNF417, ZNF641, ZNF695, ZNF708, ZNF749, ZYG11A

Weak evidence from HITS-CLIP, PMID 23706177 (13):
ARL8B, BRI3BP, COX6B1, EXOSC2, IKZF3, ITGA3, PHACTR4, PLEKHB2, PRIM2, PRXL2C, SAR1A, SLC11A2, SLC38A7

Weak evidence from HITS-CLIP, PMID 23824327 (186):
ABI2, ACAA2, AFG2A, AGAP9, AHR, AKIP1, ANGPT4, ANKFY1, APOBEC3F, AQP6, AR, ARMH3, ARSK, ATL3, ATP6V1A, BCL10, BPNT1, CAPN7, CAPZB, CBY3, CCDC77, CCL22, CCNF, CD3D, CDKAL1,
CEP43, CEP97, CERT1, CHMP1B, CHORDC1, CLEC17A, CLEC7A, CLSTN1, CPM, CPSF2, CRCP, CRIPT, CRKL, CSTF1, DESI1, DNAH9, DNAJC10, DNAL1, DOCK7, DSEL, DSN1, EBNA1BP2, EHD2, ERCC6L2, EXTL3,
FAT3, FBXW8, FOSL2, FRRS1, GCNT4, GGCX, GLP2R, H2BC15, HECTD3, HINT1, HSD17B12, IGF1, IGSF6, ITGB3, KIAA1210, KIF1C, KLHL21, KLHL26, KLLN, LINC00598, LRIG2, LRRC47, LYSET, MARCHF6, MCF2L2,
MOB1B, MORN4, MRO, MRPS16, MSRB2, MTMR10, MYH9, NAV1, NCKIPSD, NDUFA7, NHLRC2, NKRF, NPR1, NUDT19, NUP155, OSBPL10, OSBPL2, PAQR5, PCDHA6, PCDHB11, PCNP, PGAM5, PLD6, PLEKHA1, PLEKHH1,
PMPCA, POLR2J3, POLR3D, POLR3K, PPM1D, PPM1L, PPTC7, PRECSIT, PRICKLE1, PRRG4, PTRH2, RAB36, RAP2B, RASSF9, RBBP4, RBMS2, RFTN2, RHOF, RMDN1, RNF152, RNF24, RPL7L1, RRAD, SCD5, SCUBE3,
SGTB, SLC10A6, SLC16A4, SLC19A3, SLC1A2, SLC25A34, SLC29A4, SLC35E2A, SLFN12L, SMAD9, SMTNL2, SNRPD1, SNX1, SSR1, SSR3, STRIP2, SYNJ2, TASOR, TBC1D19, TESMIN, THAP5, TIAL1, TIMM50, TLN1, TMEM239,
TMEM91, TMPPE, TMPRSS11BNL, TMTC1, TNS4, TOR1AIP2, TOX4, TRAF3IP2, TRIM66, TRUB2, TTC39B, TTC9C, UBE2D4, UBXN2B, UPK3BL1, UQCRQ, WDR55, WDR75, WHAMM, WIZ, WWTR1, XKR4, ZKSCAN3, ZNF124, ZNF264,
ZNF280C, ZNF284, ZNF324B, ZNF451, ZNF490, ZNF607, ZNF623, ZNF665, ZNF701, ZNF770, ZSCAN29

Weak evidence from HITS-CLIP, PMID 27418678 (12):
- ABCB7 (ATP binding cassette subfamily B member 7)
- ARL5C (ARF like GTPase 5C)
- MAPKAPK5 (MAPK activated protein kinase 5)
- MATN3 (matrilin 3)
- MYO18A (myosin XVIIIA)
- NRIP3 (nuclear receptor interacting protein 3)
- RBM43 (RNA binding motif protein 43)
- SHISA2 (shisa family member 2)
- SOX6 (SRY-box transcription factor 6)
- TVP23C (trans-golgi network vesicle protein 23 homolog C)
- YY1 (YY1 transcription factor)
- ZNF774 (zinc finger protein 774)

Weak evidence from PAR-CLIP, PMID 20371350 (8):
TRIB1, ZNF277, SUSD1, PPFIA4, EPM2AIP1, ETV3, TFIP11, ZBTB37

Weak evidence from PAR-CLIP, PMID 21572407 (12):
BTF3L4, C19orf47, DDX3Y, HYCC1, KLF8, LETM1, LY6G5B, SPTLC2, TJAP1, TMEM33, TRIM4, ZKSCAN8

Weak evidence from PAR-CLIP, PMID 22012620 (10):
ANTXR2, BUB1, COA5, CRIPTO3, DYRK2, MBOAT2, MRPL17, SRD5A1, TFAM, TMPRSS12

Weak evidence from PAR-CLIP, PMID 22100165 (3):
- KLF7 (KLF transcription factor 7)
- AQR (aquarius intron-binding spliceosomal factor)
- CDH6 (cadherin 6)

Weak evidence from PAR-CLIP, PMID 22291592 (1):
CHRNB2

Weak evidence from PAR-CLIP, PMID 23446348 (37):
- DUSP28 (dual specificity phosphatase 28)
- CEP20 (centrosomal protein 20)
- XIAP (X-linked inhibitor of apoptosis)
- TMEM41B (transmembrane protein 41B)
- NKAP (NFKB activating protein)
- ZNF70 (zinc finger protein 70)
- PRKAR2A (protein kinase cAMP-dependent type II regulatory subunit alpha)
- ESCO2 (establishment of sister chromatid cohesion N-acetyltransferase 2)
- FBXW2 (F-box and WD repeat domain containing 2)
- MAPK1IP1L (mitogen-activated protein kinase 1 interacting protein 1 like)
- ZFAND4 (zinc finger AN1-type containing 4)
- MED28 (mediator complex subunit 28)
- ARL5B (ARF like GTPase 5B)
- ZCCHC8 (zinc finger CCHC-type containing 8)
- CCNB1IP1 (cyclin B1 interacting protein 1)
- GLUL (glutamate-ammonia ligase)
- RPP30 (ribonuclease P/MRP subunit p30)
- GNG4 (G protein subunit gamma 4)
- ADAMTS4 (ADAM metallopeptidase with thrombospondin type 1 motif 4)
- TMEM11 (transmembrane protein 11)
- SLC25A45 (solute carrier family 25 member 45)
- TNRC6A (trinucleotide repeat containing adaptor 6A)
- CDC14B (cell division cycle 14B)
- DNAH17 (dynein axonemal heavy chain 17)
- METTL14 (methyltransferase 14, N6-adenosine-methyltransferase non-catalytic subunit)
- KHSRP (KH-type splicing regulatory protein)
- TRAM2 (translocation associated membrane protein 2)
- UBXN2A (UBX domain protein 2A)
- MCM7 (minichromosome maintenance complex component 7)
- GHITM (growth hormone inducible transmembrane protein)
- ALG10B (ALG10 alpha-1,2-glucosyltransferase B)
- LSG1 (large 60S subunit nuclear export GTPase 1)
- SF3B3 (splicing factor 3b subunit 3)
- IRAK3 (interleukin 1 receptor associated kinase 3)
- FTO (FTO alpha-ketoglutarate dependent dioxygenase)
- ZNF703 (zinc finger protein 703)
- SUGT1 (SGT1 assembly cochaperone of MIS12 kinetochore complex)

Weak evidence from PAR-CLIP, PMID 23592263 (58):
- ACADL (acyl-CoA dehydrogenase long chain)
- ADA2 (adenosine deaminase 2)
- ATAD5 (ATPase family AAA domain containing 5)
- BAK1 (BCL2 antagonist/killer 1)
- CDCP1 (CUB domain containing protein 1)
- CEP120 (centrosomal protein 120)
- CTDNEP1 (CTD nuclear envelope phosphatase 1)
- CTNND1 (catenin delta 1)
- CXCL16 (C-X-C motif chemokine ligand 16)
- DPM2 (dolichyl-phosphate mannosyltransferase subunit 2, regulatory)
- EFNA1 (ephrin A1)
- EPS15L1 (epidermal growth factor receptor pathway substrate 15 like 1)
- FN3K (fructosamine 3 kinase)
- GABARAPL1 (GABA type A receptor associated protein like 1)
- GIGYF1 (GRB10 interacting GYF protein 1)
- GNL1 (G protein nucleolar 1)
- GPR157 (G protein-coupled receptor 157)
- HAUS3 (HAUS augmin like complex subunit 3)
- HAVCR2 (hepatitis A virus cellular receptor 2)
- KCNK3 (potassium two pore domain channel subfamily K member 3)
- KLHDC8A (kelch domain containing 8A)
- KLK10 (kallikrein related peptidase 10)
- LAX1 (lymphocyte transmembrane adaptor 1)
- MAZ (MYC associated zinc finger protein)
- MIMS1 (mitochondrial inner membrane structural 1)
- MPLKIP (M-phase specific PLK1 interacting protein)
- MRPL12 (mitochondrial ribosomal protein L12)
- MYH11 (myosin heavy chain 11)
- NCKAP1 (NCK associated protein 1)
- NRG4 (neuregulin 4)
- NUP43 (nucleoporin 43)
- NXN (nucleoredoxin)
- PCBP1 (poly(rC) binding protein 1)
- PHAX (phosphorylated adaptor for RNA export)
- PIM3 (Pim-3 proto-oncogene, serine/threonine kinase)
- PIN1 (peptidylprolyl cis/trans isomerase, NIMA-interacting 1)
- PPARA (peroxisome proliferator activated receptor alpha)
- PSMD11 (proteasome 26S subunit, non-ATPase 11)
- PTP4A1 (protein tyrosine phosphatase 4A1)
- PTPRE (protein tyrosine phosphatase receptor type E)
- RBM8A (RNA binding motif protein 8A)
- RNASEH2B (ribonuclease H2 subunit B)
- SACK1B (scaffolding CK1 anchoring protein B)
- SERAC1 (serine active site containing 1)
- SUMF2 (sulfatase modifying factor 2)
- TANGO2 (transport and golgi organization 2 homolog)
- TBXA2R (thromboxane A2 receptor)
- TMEM184C (transmembrane protein 184C)
- TNFRSF10B (TNF receptor superfamily member 10b)
- TNFRSF10D (TNF receptor superfamily member 10d)
- TTLL1 (TTL family tubulin polyglutamylase complex subunit L1)
- UBE2B (ubiquitin conjugating enzyme E2 B)
- VPS39 (VPS39 subunit of HOPS complex)
- YWHAE (tyrosine 3-monooxygenase/tryptophan 5-monooxygenase activation protein epsilon)
- ZER1 (zyg-11 related cell cycle regulator)
- ZNF317 (zinc finger protein 317)
- ZNF557 (zinc finger protein 557)
- ZNF584 (zinc finger protein 584)

Weak evidence from PAR-CLIP, PMID 24398324 (4):
- PARP15 (poly(ADP-ribose) polymerase family member 15)
- SNTN (sentan, cilia apical structure protein)
- ZBTB22 (zinc finger and BTB domain containing 22)
- FRK (fyn related Src family tyrosine kinase)

Weak evidence from PAR-CLIP, PMID 26701625 (42):
ZNF560, SETD7, PSME3, HNRNPU, HOXB6, NPLOC4, LNX2, UBL5, SMC1A, CAPNS1, KCNK5, SETD1B, TFAP4, EIF1AD, HMGA1, SRD5A3, TPI1, TCTN2, HDGF, MLLT1, LIMK1, KDM2A, FGF19, NUDT3, NACC1,
CSNK1D, MTSS2, ADGRL1, ZNF570, KMT2A, AKT1S1, ZNF587, PLD3, SEC61A1, POLR2E, SETD5, BCL9L, SPSB1, RPAP1, ZNF251, PPP2R1A, PCGF3

Weak evidence from PAR-CLIP, PMID 27292025 (45):
- ZNF329 (zinc finger protein 329)
- YWHAB (tyrosine 3-monooxygenase/tryptophan 5-monooxygenase activation protein beta)
- CLPB (ClpB family mitochondrial disaggregase)
- FAM151B (family with sequence similarity 151 member B)
- GAPVD1 (GTPase activating protein and VPS9 domains 1)
- LRRC3C (leucine rich repeat containing 3C)
- SP140L (SP140 like nuclear body protein)
- STX3 (syntaxin 3)
- TRAPPC2B (trafficking protein particle complex subunit 2B)
- GNAI3 (G protein subunit alpha i3)
- BCL2L11 (BCL2 like 11)
- RIF1 (replication timing regulatory factor 1)
- HEXA (hexosaminidase subunit alpha)
- CGNL1 (cingulin like 1)
- MSMO1 (methylsterol monooxygenase 1)
- SERTAD1 (SERTA domain containing 1)
- REEP3 (receptor accessory protein 3)
- INTS13 (integrator complex subunit 13)
- CNBP (CCHC-type zinc finger nucleic acid binding protein)
- CRPPA (CDP-L-ribitol pyrophosphorylase A)
- ZNF713 (zinc finger protein 713)
- ZNF790 (zinc finger protein 790)
- RAB5B (RAB5B, member RAS oncogene family)
- YES1 (YES proto-oncogene 1, Src family tyrosine kinase)
- CYP51A1 (cytochrome P450 family 51 subfamily A member 1)
- TXNDC16 (thioredoxin domain containing 16)
- TTL (tubulin tyrosine ligase)
- GINM1 (glycosylated integral membrane protein 1)
- SRSF7 (serine and arginine rich splicing factor 7)
- ZDHHC24 (zDHHC palmitoyltransferase 24)
- ZSCAN22 (zinc finger and SCAN domain containing 22)
- CRK (CRK proto-oncogene, adaptor protein)
- TMED10 (transmembrane p24 trafficking protein 10)
- TYRO3 (TYRO3 protein tyrosine kinase)
- PTK6 (protein tyrosine kinase 6)
- CD180 (CD180 molecule)
- TCF23 (transcription factor 23)
- WFDC8 (WAP four-disulfide core domain 8)
- S1PR2 (sphingosine-1-phosphate receptor 2)
- PPFIBP1 (PPFIB scaffold protein 1)
- PRR13 (proline rich 13)
- USP6NL (USP6 N-terminal like)
- DNTTIP2 (deoxynucleotidyltransferase terminal interacting protein 2)
- PSENEN (presenilin enhancer, gamma-secretase subunit)
- MYOM2 (myomesin 2)

microRNA: hsa-miR-30c-2-3p
